Reaction: O2 + Reduced rubredoxin + p-Xylene <-> H2O + Oxidized rubredoxin + alpha-Hydroxy-p-xylene (SABIO-RK)